B-Raf activation signaling ( GPCR signaling (G alpha s, PKA and ERK) )

Organism: Homo sapiens
Source: INOH (Pathway Commons 12) MI0012398

Contains the pathways:
- Rap1 activation signaling (through cAMP, PKA, Cbl and C3G) ( GPCR signaling (G alpha s, PKA and ERK) ) (followed by: )

Evidence (PubMed): 11804588

Steps in order:

(1) Activation
B-Raf -> B-Raf_act
Compartment: plasma membrane (extrinsic to internal side of plasma membrane)
Regulated by: Rap1 [plasma membrane (intrinsic to internal side of plasmamembrane)] | Rap1 [integral component of plasma membrane]
Where:
  B-Raf: any of BRAF
  B-Raf_act: any of BRAF
  Rap1: any of RAP1A, RAP1B
Evidence (PubMed): 9247123, 11752597
Follows, from another pathway: Rap1 activation signaling (through cAMP and Epac) ( GPCR signaling (G alpha s, Epac and ERK) )

Participating genes (sub-pathways included) (12): BRAF, CBL, CBLB, CBLC, CRKL, PRKACA, PRKACB, PRKACG, RAP1A, RAP1B, RAPGEF1, SRC
Drosophila melanogaster genes: Pka-C1